Pathway figure: Comparison of the preferentially activated non-hallucinogenic PLC–IP3 signaling pathway (blue) and the proposed molecular cascade promoting SP-related hallucinations via Beta-arrestin-2 (red)
Paper: Molecular Pathways Potentially Involved in Hallucinatory Experiences During Sleep Paralysis: The Emerging Role of β-Arrestin-2. Lena M. Rudy, et al. Int J Mol Sci. 2025 Aug;26(15). PMC12346943, F2
Text mining of the figure suggests these Homo sapiens genes: DNASE1L3, HTR2A, ARRB2, SRC, FGR, FYN, YES1, GNA12, GNA13, ATF6B, AKT1, AKT2, AKT3, GNAQ, GNA11, GNA14, GNA15, PLCB1, PLCB2, PLCB3, PLCB4, MAPK1, MAPK3, MAPK11, MAPK12, MAPK13, MAPK14, MAPK8, MAPK9, MAPK10, EPHB2, GAA, PLA2G1B, PLA2G2A, PLA2G6, PLA2G3, PLA2G5, PLA2G7, PLA2G10, PLA2G12A, PLA2G12B, PLA2G2C, PLA2G2D, PLA2G2E, PLA2G2F, PLA2G4A, PLA2G4C, PLA2G4D, HSPG2, PLCE1, PLCZ1, PLCD1, PLCD3, PLCD4, PLCG1, PLCG2

Caption: (A) Comparison of the preferentially activated non-hallucinogenic PLC–IP3 signaling pathway (blue) and the proposed molecular cascade promoting SP-related hallucinations via β-arrestin-2 (red). The β-arrestin-2-dependent pathway involves the 5-HT-induced atypical activation of the 5-HT2A receptor, leading to the formation of a βarr2–Src–Akt signaling complex. The aforementioned complex triggers ERK1/2 phosphorylation and further gene transcription. (B) Intracellular signaling pathways activated by LSD via the 5-HT2A receptor. LSD activates the PLC-IP3 signaling pathway with moderate efficacy (grey), leading to MAPK/ERK activation, but preferentially engages the PLA2–arachidonic acid (AA) pathway (orange). Activation of the PLA2–AA pathway leads to calcium influx and neuronal depolarization through ion channel opening. The presence of β-arrestin-2 is required for the hallucinogenic effect. Self-compiled in power-point; graphical elements adapted from Servier Medical Art
